Curated chemical-gene interactions, Comparative Toxicogenomics Database
Organism: Murinae

The compound results in increased expression of mRNA:
- FOS, UCN2 (PMID 17390077)

The compound results in increased expression of protein:
- UCN2 (PMID 17390077)

Compound: perfluorooctane sulfonic acid (MeSH C076994)
